Automatic matches of the figure's words to Homo sapiens gene names (unchecked): HMGB1, TRAF6, IRAK1, TBK1, MYD88, IRAK4, IRF3

Caption: Myeloid differentiation primary-response protein 88 (MyD88)-dependent and MyD88-independent TLR-4 signaling pathway. In the MyD88-dependent pathway, activation of TLR-4 through TLR-4 ligand recruits and activates MyD88 and then IL-1 receptor-associated kinase (IRAK)-4. IRAK-4 phosphorylates IRAK-1, which recruits TNF-receptor-associated factor 6 (TRAF6). TRAF6, ubiquitin-conjugating enzymes (UEV1A, UBC13) and binding proteins (TAB1, TAB2) interact to activate TGF-β-activated kinase 1 (TAK1). Activation of TAK1 leads to the activation of the inhibitor of nuclear factor-κB kinase (IKK) complex, which releases NF-κB from its inhibitor and promotes its translocation into the nucleus. NF-κB is then translocated into the nuclear and initiates gene expression. In the Myd88-independent signaling pathway, TLR-4 activation leads to TRIF activation. TRIF recruits IKKε, which possibly forms a complex with TBK1 to activate transcription factors NF-κB and IFN-regulatory factor 3 (IRF-3). Gene expression is then initiated.
Paper: Role of Toll-like receptor-4 in renal graft ischemia-reperfusion injury. Hailin Zhao, et al. Am J Physiol Renal Physiol. 2014 Apr 15;306(8):F801-F811. PMC3989634, Fig. 2
Pathway figure: Myeloid differentiation primary-response protein 88 (MyD88)-dependent and MyD88-independent TLR-4 signaling pathway
